# aromatic-amino-acid transaminase
EC 2.6.1.57
Class: Transferases > Transferring nitrogenous groups > Transaminases
Systematic name: aromatic-amino-acid:2-oxoglutarate aminotransferase
Also called: aromatic amino acid aminotransferase; aromatic aminotransferase; ArAT

[Reaction]
- an aromatic amino acid + 2-oxoglutarate = an aromatic oxo acid + L-glutamate

[Reactions in KEGG]
- L-Phenylalanine + 2-Oxoglutarate <=> Phenylpyruvate + L-Glutamate (R00694)
- L-Tyrosine + 2-Oxoglutarate <=> 3-(4-Hydroxyphenyl)pyruvate + L-Glutamate (R00734)
- (2S,3S)-3-Methylphenylalanine + 2-Oxoglutarate <=> (3S)-2-Oxo-3-phenylbutanoate + L-Glutamate (R10845)
- 4-Methylthio-2-oxobutanoic acid + L-Glutamate <=> L-Methionine + 2-Oxoglutarate (R07396)
- Oxaloacetate + L-Arogenate <=> L-Aspartate + Prephenate (R01731)
- Aromatic amino acid + 2-Oxoglutarate <=> Aromatic oxo acid + L-Glutamate (R03120)

[Substrates]
- aromatic amino acid; 2-oxoglutarate

[Products]
- aromatic oxo acid; L-glutamate

[Pathways]
- Cysteine and methionine metabolism (map00270)
- Lysine biosynthesis (map00300)
- Tyrosine metabolism (map00350)
- Phenylalanine metabolism (map00360)
- Phenylalanine, tyrosine and tryptophan biosynthesis (map00400)
- Novobiocin biosynthesis (map00401)
- Isoquinoline alkaloid biosynthesis (map00950)
- Tropane, piperidine and pyridine alkaloid biosynthesis (map00960)
- Metabolic pathways (map01100)
- Biosynthesis of secondary metabolites (map01110)

[Comment]
- A pyridoxal-phosphate protein. L-Methionine can also act as donor, but more slowly; oxaloacetate can act as acceptor. Controlled proteolysis converts the enzyme into EC 2.6.1.1 aspartate transaminase.

[Orthologs]
- aromatic-amino-acid transaminase (tyrB, K00832): E. coli tyrB
- aromatic amino acid aminotransferase I / 2-aminoadipate transaminase (ARO8, K00838): budding yeast ARO8

[History]
- EC 2.6.1.57 created 1976

[References]
- Mavrides C and Orr W. Multispecific aspartate and aromatic amino acid aminotransferases in Escherichia coli. J Biol Chem 250:4128-33 (1975) PMID:236311
